GH1: pathway-derived functional interactions
Reactome functional interaction network. Organism: Homo sapiens.

GH1 acts on [activation, catalysis, same complex, shared input] IRS1.
GH1 acts on [activation, same complex, shared input] GHR, STAT5A.
GH1 acts on [activation] PIK3CA, PIK3R1.
GH1 acts on [catalysis] IRS2, MAPK1, MAPK3.
GH1 inhibits (-) [inhibition] GHRL.
GH1 inhibits (-) and is acted on by [activation, inhibition] IGF1.
GH1 is acted on by [activation, same complex, shared input] PTPN11.
GH1 is acted on by [activation] TFF1, TFF2, TFF3.
GH1 is functionally linked, without direction, to [same complex, same reaction, shared input] BTRC, CUL1, RBX1, SH2B1, SKP1.
GH1 is functionally linked, without direction, to [same complex, shared input] CISH, CSH1, GH2, JAK2, LYN, PRL, PRLR, PTPN1, PTPN6, SOCS1, SOCS2, SOCS3, STAT1, STAT3, STAT5B.
GH1 is functionally linked, without direction, to [same reaction] GCG, INS, LEP.